MNXR167751: reaction in the MetaNetX namespace

Reaction: NADH (MNXM10) + 2 H(+) (MNXM1) + hexacosanedioate (MNXM56324) = 26-oxohexacosanoate (MNXM145654) + NAD(+) (MNXM8) + H2O (WATER)
Mass and charge balanced.
Compounds:
- NADH (MNXM10; chebi:57945), C21H27N7O14P2, charge -2, SMILES NC(=O)C1=CN([C@@H]2O[C@H](COP(=O)([O-])OP(=O)([O-])OC[C@H]3O[C@@H](N4C=NC5=C4N=CN=C5N)[C@H](O)[C@@H]3O)[C@@H](O)[C@H]2O)C=CC1
- H(+) (MNXM1; mnx:PROTON), H, charge 1, SMILES [H+]
- hexacosanedioate (MNXM56324; chebi:76312), C26H48O4, charge -2, SMILES O=C([O-])CCCCCCCCCCCCCCCCCCCCCCCCC(=O)[O-]
- 26-oxohexacosanoate (MNXM145654; chebi:76311), C26H49O3, charge -1, SMILES O=CCCCCCCCCCCCCCCCCCCCCCCCCC(=O)[O-]
- NAD(+) (MNXM8; chebi:57540), C21H26N7O14P2, charge -1, SMILES NC(=O)C1=CC=C[N+]([C@@H]2O[C@H](COP(=O)([O-])OP(=O)([O-])OC[C@H]3O[C@@H](N4C=NC5=C4N=CN=C5N)[C@H](O)[C@@H]3O)[C@@H](O)[C@H]2O)=C1
- H2O (WATER; mnx:WATER), H2O, charge 0, SMILES [H]O[H]

The same reaction in each source database:
- Rhea 40095: 26-oxohexacosanoate + NAD(+) + H2O = hexacosanedioate + NADH + 2 H(+)
